Fenthion
Oreochromis niloticus, Comparative Toxicogenomics Database, MeSH D005284

Fenthion results in decreased activity of protein:
- ACHE (PMID 24497177)

Fenthion results in increased activity of protein:
- GSR (PMID 24497177)

Interactions in context:
- [Fenthion co-treated with Piperonyl Butoxide] results in decreased activity of ACHE protein (PMID 24497177)

Effects on cell and tissue processes:
- [Fenthion co-treated with Piperonyl Butoxide] results in increased lipid oxidation, in Brain (PMID 24497177)
- Fenthion results in increased lipid oxidation, in Brain (PMID 24497177)
